Pathway: SARS-CoV CYTOKINE STORM
Organism: Homo sapiens
SIGNOR pathway: SIGNOR-SCCS

Inflammation is an essential part of the immune response. Unfortunately, SARS-CoV-2 infection induces a massive and prolonged inflammatory responses in some patients, known as "cytokine storm". Cytokine storm results from the effects of a combination of several immune-active molecules: interferons, chemokines, interleukins (eg Interferon γ, interleukin IL-1B, IL-6, IL-12, CXCL10, CCL2 and TNF-alpha) represent the main components involved in its development. The uncontrolled production and secretion of these factors cause a massive and generalized inflammatory response that could culminates into ARDS (acute respiratory distress syndrome) or acute lung injury, two clinical conditions with high mortality rate. Efficent control of the cytokine storm is the key to improving the treatment success and reducing the mortality rate of patients with COVID-19.

Causal relations, from stimulus to outcome:
JUN (Transcription factor Jun) [nuclear factor] is a component of AP1 (complex) [nuclear factor].
  Evidence (PMID 2467839; in vitro): The protein products of the fos (Fos) and jun (Jun) proto-oncogenes have been shown to associate with a DNA element known as the transcription factor activator protein-1 (AP-1) binding site. Jun (previously known as the Fos-binding protein p39) and Fos form a protein complex in the nucleus. These data demonstrate a cooperative interaction between the protein products of two proto-oncogenes with a DNA element involved in transcriptional regulation.

STAT1 (Signal transducer and activator of transcription 1-alpha/beta) [nuclear factor] is a component of ISGF3 complex (complex).
  Evidence (PMID 8943351; in vitro; 2): The first STAT-containing transcription factor to be studied, the alpha-interferon-induced ISGF3, is composed of a Stat1:2 heterodimer and a weak DNA-binding protein, p48. The p48 and Stat1:2 heterodimer do not associate stably in the absence of DNA, but we show that amino acids approximately 150 to 250 of Stat1 and a COOH-terminal portion of p48 exhibit physical interaction, implying contact that stabilizes ISGF3

chloroquine (chemical) [extracellular] down-regulates the quantity of IL6 [extracellular] (indirect).
  Evidence (PMID 32283152; Homo sapiens): Chloroquine inhibits the production and release of TNF and IL-6, which indicates that chloroquine may suppress the cytokine storm in patients infected with COVID-19.

chloroquine (chemical) [extracellular] down-regulates the quantity of TNF [extracellular] (indirect).
  Evidence (PMID 32283152; Homo sapiens): Chloroquine inhibits the production and release of TNF and IL-6, which indicates that chloroquine may suppress the cytokine storm in patients infected with COVID-19.

Tocilizumab (antibody) [extracellular] down-regulates the activity of IL6R [receptor] by binding.
  Evidence (PMID 32446778; Homo sapiens; doi: 10.1016/j.cytogfr.2020.05.003): Tocilizumab is a humanized anti-IL-6 receptor IgG1 monoclonal antibody used for the treatment of rheumatoid arthritis and other chronic inflammatory diseases [14]. By blocking the IL-6-receptor interaction, Tocilizumab inhibits the IL-6-mediated signal transduction. Although clinical data on the use of Tocilizumab in COVID-19 patients derive from small series, some authors recommend its use in critically ill COVID-19 patients with significantly elevated IL-6 levels.

TNF (Tumor necrosis factor) [extracellular] increases the expression of IL6 [extracellular] by transcriptional regulation (indirect).
  Evidence (PMID 32446778; Homo sapiens; doi: 10.1016/j.cytogfr.2020.05.003): Interleukin-6 (IL-6) deserves a more extensive discussion in view of its involvement in the coronavirus-induced cytokine storm. The production of this cytokine is increased by IL-1β and tumor necrosis factor (TNF- α)

TNF [extracellular] up-regulates the activity of NfKb-p65/p50 (complex) [nuclear factor] (indirect).
  Evidence (PMID 8530143; Homo sapiens): Data from our laboratory demonstrate that the TNF signal transduction pathway-mediating NF-kappa B activation involves two phospholipases, a phosphatidylcholine-specific phospholipase C (PC-PLC) and an endosomal acidic sphingomyelinase (aSMase). The aSMase activation by TNF is secondary to the generation of 1,2-diacylglycerol (DAG) produced by a TNF-responsive PC-PLC. SMase and its product ceramide induce degradation of the NF-kappa B inhibitor I kappa B as well as NF-kappa B activation.

TNF [extracellular] up-regulates ARDS (phenotype) (indirect).
  Evidence (PMID 32446778; Homo sapiens): Taken together, these data clearly indicate that, in SARS-CoV in-fection, ARDS is the ultimate result of a cytokine storm. In this scenario,the release by immune effector cells of large amounts of pro-in-flammatory cytokines (IFNα, IFNγ, IL-1β, IL-6, IL-12, IL-18, IL-33,TNFα, TGFβ) and chemokines (CXCL10, CXCL8, CXCL9, CCL2, CCL3,CCL5) precipitates and sustains the aberrant systemic inflammatoryresponse. The cytokine storm is readily followed by theimmune system "attacking" the body, which in turn will cause ARDSand multiple organ failure, the final result being death, at least in themost severe cases of SARS-CoV-2 infection

IFNA1 [extracellular] up-regulates the activity of IFNAR (complex) [receptor] by binding.
  Evidence (PMID 11278538; Homo sapiens): Ifn-alpha, ifn-beta, and ifn-omega, induce somewhat different cellular effects but act through a common receptor complex, ifnar, composed of subunits ifnar-1 and ifnar-2.

IFNB1 (Interferon beta) [extracellular] up-regulates the activity of IFNAR (complex) [receptor] by binding.
  Evidence (PMID 11278538; Homo sapiens): Ifn-alpha, ifn-beta, and ifn-omega, induce somewhat different cellular effects but act through a common receptor complex, ifnar, composed of subunits ifnar-1 and ifnar-2.

IFNG (Interferon gamma) [extracellular] up-regulates Immune_response (phenotype) (indirect).
  Evidence (PMID 32283152; Homo sapiens): High levels of expression of IL-1B, IFN-γ, IP-10, and monocyte chemoattractant protein 1 (MCP-1) have been detected in patients with COVID-19. These inflammatory cytokines may activate the T-helper type 1 (Th1) cell response. Th1 activation is a key event in the activation of specific immunity.

IFNG [extracellular] up-regulates the activity of IFNGR2/INFGR1 (complex) [receptor] by binding.
  Evidence (PMID 23898330; Homo sapiens, macrophage): In the classical model of IFNgamma signaling, dimeric IFNgamma cross-links the IFNGR1 receptor subunit that results in allosteric changes in receptor cytoplasmic domain. This results in movement of JAK2 from receptor subunit IFNGR2 to IFNGR1. The JAKs autophosphorylate and then phosphorylate IFNGR1 cytoplasmic domain. This results in binding, phosphorylation, and dimer formation of STAT1_. The dimeric STAT1_ dissociates from receptor and undergoes nuclear translocation via an intrinsic NLS for specific gene activation

IL1B (Interleukin-1 beta) [extracellular] increases the expression of IL6 [extracellular] by transcriptional regulation (indirect).
  Evidence (PMID 32446778; Homo sapiens; doi: 10.1016/j.cytogfr.2020.05.003): Interleukin-6 (IL-6) deserves a more extensive discussion in view of its involvement in the coronavirus-induced cytokine storm. The production of this cytokine is increased by IL-1β and tumor necrosis factor (TNF- α)

IL1B [extracellular] up-regulates Immune_response (phenotype) (indirect).
  Evidence (PMID 32283152; Homo sapiens): High levels of expression of IL-1B, IFN-γ, IP-10, and monocyte chemoattractant protein 1 (MCP-1) have been detected in patients with COVID-19. These inflammatory cytokines may activate the T-helper type 1 (Th1) cell response. Th1 activation is a key event in the activation of specific immunity.

IL1B [extracellular] up-regulates IL1R1 [receptor] by binding.
  Evidence (PMID 9625767; Homo sapiens, skin): Il-1 binding to its receptor triggers a cascade of signaling events, including activation of the stress-activated mitogen-activated protein (map) kinases, c-jun nh2-terminal kinase (jnk) and p38 map kinase, as well as transcription factor nuclear factor kappab (nf-kappab).

CXCL10 (C-X-C motif chemokine 10) [extracellular] up-regulates Immune_response (phenotype) (indirect).
  Evidence (PMID 32283152; Homo sapiens): High levels of expression of IL-1B, IFN-γ, IP-10, and monocyte chemoattractant protein 1 (MCP-1) have been detected in patients with COVID-19. These inflammatory cytokines may activate the T-helper type 1 (Th1) cell response. Th1 activation is a key event in the activation of specific immunity.

IL6 (Interleukin-6) [extracellular] up-regulates the activity of IL6R [receptor] by binding.
  Evidence (PMID 18923185; Homo sapiens): IL-6 and IL-11 are the only members of the family that signal via the induction of a gp130 homodimer after binding their specific -receptors, IL-6R and IL-11R. When IL-6 binds to the homodimerized IL-6Rα/gp130Rβ, it results in a signaling cascade that is initiated by the autophoshorylation and activation of JAK.

CXCL8 (Interleukin-8) [extracellular] up-regulates ARDS (phenotype) (indirect).
  Evidence (PMID 32446778; Homo sapiens): Taken together, these data clearly indicate that, in SARS-CoV in-fection, ARDS is the ultimate result of a cytokine storm. In this scenario,the release by immune effector cells of large amounts of pro-in-flammatory cytokines (IFNα, IFNγ, IL-1β, IL-6, IL-12, IL-18, IL-33,TNFα, TGFβ) and chemokines (CXCL10, CXCL8, CXCL9, CCL2, CCL3,CCL5) precipitates and sustains the aberrant systemic inflammatoryresponse. The cytokine storm is readily followed by theimmune system "attacking" the body, which in turn will cause ARDSand multiple organ failure, the final result being death, at least in themost severe cases of SARS-CoV-2 infection

CCL2 (C-C motif chemokine 2) [extracellular] up-regulates Macrophage_activation (phenotype) (indirect).
  Evidence (PMID 32283152; Mus musculus): The rapid replication of SARS-CoV in BALB/c mice induces the delayed release of IFN-α/β, which is accompanied by the influx of many pathogenic inflammatory mononuclear macrophages. The accumulated mononuclear macrophages receive activating signals through the IFN-α/β receptors on their surface and produce more monocyte chemoattractants (such as CCL2, CCL7, and CCL12), resulting in the further accumulation of mononuclear macrophages.

CCL2 [extracellular] up-regulates Immune_response (phenotype) (indirect).
  Evidence (PMID 32283152; Homo sapiens): High levels of expression of IL-1B, IFN-γ, IP-10, and monocyte chemoattractant protein 1 (MCP-1) have been detected in patients with COVID-19. These inflammatory cytokines may activate the T-helper type 1 (Th1) cell response. Th1 activation is a key event in the activation of specific immunity.

IL1RN (Interleukin-1 receptor antagonist protein) [extracellular] down-regulates the activity of IL1R1 [receptor] by binding.
  Evidence (PMID 2876877; Homo sapiens): Homozygous truncating mutations result in lack of secreted interleukin-1–receptor antagonist protein, which inhibits the proinflammatory cytokines interleukin-1α and interleukin-1β

IL10 (Interleukin-10) [extracellular] increases the expression of IL1RN [extracellular] by transcriptional regulation (indirect).
  Evidence (PMID 20032313; Homo sapiens): The interleukin 1 receptor antagonist (IL-1ra) is an important negative regulator of the inflammatory response, whose genetic deficiency has been recently shown to cause a severe autoinflammatory syndrome in humans. In this study we characterized the molecular mechanisms whereby interleukin 10 (IL-10) potentiates IL-1ra transcription in LPS-stimulated monocytes and neutrophils.

IL10 [extracellular] up-regulates the activity of IL10RA [receptor] by binding.
  Evidence (PMID 26260587; Homo sapiens, macrophage): IL10 is a classic anti-inflammatory cytokine and its molecular signalling pathway has been well characterized in macrophages and T lymphocytes. Secreted IL10 cytokine binds to the IL10 receptor 1 (IL10R1) on membrane surfaces, and IL10R1 dimerizes with IL10R2 to exert its downstream effects.

IL12A (Interleukin-12 subunit alpha) [extracellular] up-regulates T_cell_activation (phenotype) [extracellular] (indirect).
  Evidence (PMID 10653850; Homo sapiens): IL-12 Synergizes With IL-18 or IL-1beta for IFN-gamma Production From Human T Cells. IL-12 and IL-18 acted in a synergistic manner for the development of T cells into IFN-γ-producing cells without their TCR. Here we show that IL-12 and IL-1beta synergistically induce T cells to proliferate and produce IFN-gamma without their TCR engagement. IL-12 stimulation induced an increase in the proportion of T cells positive for IL-18R engagement.

IL12A [extracellular] increases the expression of IFNG [extracellular] by transcriptional regulation (indirect).
  Evidence (PMID 10653850; Homo sapiens): IL-18, originally described as IFN-γ-inducing factor, is secreted from activated macrophages and Kupffer cells (1–3). The major activity associated with this cytokine is induction of IFN-γ production from CD4+ Th1 cells, T cells, B cells and NK cells, especially in collaboration with IL-12

S (Spike glycoprotein, Severe acute respiratory syndrome-related coronavirus) [extracellular] up-regulates the activity of TLR2 [receptor] by binding.
  Evidence (PMID 19185596; Homo sapiens, peripheral blood mononuclear cell): S protein is a ligand for human TLR2. S protein utilizes toll-like receptor 2(TLR 2) to increase IL-8 production.Our results show that SARS S protein in a soluble form increased IL-8 production through hTLR2 ligand interaction.

CCL7 (C-C motif chemokine 7) [extracellular] up-regulates Macrophage_activation (phenotype) (indirect).
  Evidence (PMID 32283152; Mus musculus): The rapid replication of SARS-CoV in BALB/c mice induces the delayed release of IFN-α/β, which is accompanied by the influx of many pathogenic inflammatory mononuclear macrophages. The accumulated mononuclear macrophages receive activating signals through the IFN-α/β receptors on their surface and produce more monocyte chemoattractants (such as CCL2, CCL7, and CCL12), resulting in the further accumulation of mononuclear macrophages.

IL18 (Interleukin-18) [extracellular] increases the expression of IFNG [extracellular] by transcriptional regulation (indirect).
  Evidence (PMID 10653850; Homo sapiens): IL-18, originally described as IFN-γ-inducing factor, is secreted from activated macrophages and Kupffer cells (1–3). The major activity associated with this cytokine is induction of IFN-γ production from CD4+ Th1 cells, T cells, B cells and NK cells, especially in collaboration with IL-12. IL-12 and IL-18 acted in a synergistic manner for the development of T cells into IFN-γ-producing cells without their TCR engagement.

IL18 [extracellular] up-regulates T_cell_activation (phenotype) [extracellular] (indirect).
  Evidence (PMID 10653850; Homo sapiens): IL-12 Synergizes With IL-18 or IL-1beta for IFN-gamma Production From Human T Cells. IL-12 and IL-18 acted in a synergistic manner for the development of T cells into IFN-γ-producing cells without their TCR. Here we show that IL-12 and IL-1beta synergistically induce T cells to proliferate and produce IFN-gamma without their TCR engagement. IL-12 stimulation induced an increase in the proportion of T cells positive for IL-18R engagement.

T_cell_activation (phenotype) [extracellular] up-regulates the quantity of IFNG [extracellular] (indirect).
  Evidence (PMID 10653850; Homo sapiens): IL-12 Synergizes With IL-18 or IL-1beta for IFN-gamma Production From Human T Cells. IL-12 and IL-18 acted in a synergistic manner for the development of T cells into IFN-γ-producing cells without their TCR. Here we show that IL-12 and IL-1beta synergistically induce T cells to proliferate and produce IFN-gamma without their TCR engagement. IL-12 stimulation induced an increase in the proportion of T cells positive for IL-18R engagement.

T_cell_activation (phenotype) [extracellular] up-regulates ARDS (phenotype) (indirect).
  Evidence (PMID 32446778; Homo sapiens): The presence of SARS-CoV-2 in the lung induces an uncontrolled generalized immune response. Several immune cells (like T-lymphocytes, macrophages and dendritic cells) sustain the impressive secretion of cytokines and chemokines ultimately leading to acute respiratory distress syndrome. These data clearly indicate that, in SARS-CoV in-fection, ARDS is the ultimate result of a cytokine storm.

Host translation inhibitor nsp1 (Replicase polyprotein 1ab, Severe acute respiratory syndrome-related coronavirus) down-regulates the activity of JUN [nuclear factor] (indirect).
  Evidence (PMID 17715225; Homo sapiens, HEK-293 cell): SARS-CoV nsp1 inhibits c-Jun expression and phosphorylation.

Host translation inhibitor nsp1 (Replicase polyprotein 1ab, Severe acute respiratory syndrome-related coronavirus) down-regulates the activity of IRF7 [nuclear factor] (indirect).
  Evidence (PMID 17715225; Homo sapiens): SARS-CoV nsp1 inhibits virus-dependent activation of IRF3 and IRF7.

Host translation inhibitor nsp1 (Replicase polyprotein 1ab, Severe acute respiratory syndrome-related coronavirus) down-regulates the activity of STAT1 [nuclear factor] (indirect).
  Evidence (PMID 17715225; Homo sapiens, HEK-293 cell): We mapped a strong inhibitory activity to SARS-CoV nonstructural protein 1 (nsp1) and show that expression of nsp1 significantly inhibited the activation of all three virus-dependent signaling pathways. We show that expression of nsp1 significantly inhibited IFN-dependent signaling by decreasing the phosphorylation levels of STAT1 while having little effect on those of STAT2, JAK1, and TYK2.

Uridylate-specific endoribonuclease (Replicase polyprotein 1ab, Severe acute respiratory syndrome-related coronavirus) down-regulates the activity of EIF2AK2 (indirect).
  Evidence (PMID 28158275; Homo sapiens): Here we show that the coronavirus endonuclease (EndoU) activity is key to prevent early induction of double-stranded RNA (dsRNA) host cell responses. Replication of EndoU-deficient coronaviruses is greatly attenuated in vivo and severely restricted in primary cells even during the early phase of the infection. Collectively our results demonstrate that the coronavirus EndoU efficiently prevents simultaneous activation of host cell dsRNA sensors, such as Mda5, OAS and PKR. It is thus tempting to propose that viral dsRNA represents the natural substrate of the coronavirus EndoU. However, it remains to be determined which kind of viral dsRNA is cleaved by the EndoU or triggers Mda5, OAS, and PKR activation.

N (Nucleoprotein, Severe acute respiratory syndrome-related coronavirus) up-regulates the activity of AP1 (complex) [nuclear factor].
  Evidence (PMID 14623261; Homo sapiens): Taken together, we have shown that the coronavirus N protein can activate AP-1 signal transduction pathway.

3a (ORF3a protein, Severe acute respiratory syndrome-related coronavirus) down-regulates the quantity of IFNAR (complex) [receptor] (indirect).
  Evidence (PMID 20020050; Homo sapiens): The 3a protein was found to induce serine phosphorylation within the IFN alpha-receptor subunit 1 (IFNAR1) degradation motif and to increase IFNAR1 ubiquitination. Confocal microscopic analysis showed increased translocation of IFNAR1 into the lysosomal compartment and flow cytometry showed reduced levels of IFNAR1 in 3a-expressing cells. These results provide further mechanistic details of the pro-apoptotic effects of the SARS-CoV 3a protein, and suggest a potential role for it in attenuating interferon responses and innate immunity.

3b (ORF3b protein, Severe acute respiratory syndrome-related coronavirus) up-regulates the activity of AP1 (complex) [nuclear factor] (indirect).
  Evidence (PMID 21561061; Homo sapiens): SARS-CoV Accessory Protein 3b Induces AP-1 TranscriptionalActivity

6 (ORF6 protein, Severe acute respiratory syndrome-related coronavirus) down-regulates the activity of STAT1 [nuclear factor] by relocalization (indirect).
  Evidence (PMID 17108024; Homo sapiens): ORF 6 protein inhibits the translocation of STAT1.SARS-CoV ORF 6 protein, but not ORF 3b or N protein, was able to inhibit the translocation of STAT1-GFP to the nucleus. A higher magnification of the image of ORF 6 protein in cells transfected with STAT1-GFP and treated with IFN-β shows that ORF 6 protein does not colocalize with STAT1, indicating that ORF 6 does not directly interact with STAT1

TLR2 (Toll-like receptor 2) [receptor] down-regulates the activity of NfKb-p65/p50 (complex) [nuclear factor] (indirect).
  Evidence (PMID 19185596; Homo sapiens, peripheral blood mononuclear cell): S protein is a ligand for human TLR2. S protein utilizes toll-like receptor 2(TLR 2) to increase IL-8 production.Our results show that SARS S protein in a soluble form increased IL-8 production through hTLR2 ligand interaction. we have provided evidence that S protein induces IL-8 in PBMC in vitro and in THP-1 cells. The ability of S protein to increase IL-8 mRNA was mediated by activation of NF-κB possibly via TLR2 ligand and could be inhibited by the NF-κB inhibitor TPCK. The ability to detect elevated NF-κB transcription factor activity in the nucleus in response to S protein suggests that this most likely occurs by the mechanism of induction. Moreover increased secretion of IL-8 and IL-6 cytokines indicated that levels of proinflammatory mediators could be enhanced by S protein interaction with monocyte macrophages and could stimulate NK, neutrophil and monocyte migration to the site of infection.

IL6R (Interleukin-6 receptor subunit alpha) [receptor] up-regulates IL6ST [receptor] by binding.
  Evidence (PMID 11238858; Homo sapiens, lymphoma cell): Part of the receptor for interleukin 6. Binds to il6 with low affinity, but does not transduce a signal. Signal activation necessitate an association with il6st. Activation may lead to the regulation of the immune response, acute-phase reactions and hematopoiesis.

IL1R1 (Interleukin-1 receptor type 1) [receptor] up-regulates the activity of NfKb-p65/p50 (complex) [nuclear factor] (indirect).
  Evidence (PMID 9625767; Homo sapiens): Il-1 binding to its receptor triggers a cascade of signaling events, including activation of the stress-activated mitogen-activated protein (map) kinases, c-jun nh2-terminal kinase (jnk) and p38 map kinase, as well as transcription factor nuclear factor kappab (nf-kappab)

IL10RA (Interleukin-10 receptor subunit alpha) [receptor] up-regulates the activity of JAK1 by binding.
  Evidence (PMID 10347215; Homo sapiens, macrophage, B-lymphocyte): Specifically, il-10 effects the activation of jak1 (associated with the il-10 receptor alpha Chain) and tyk2 (associated with the il-10 receptor beta Chain) and induces the activation of stat1, stat3, and, in some cells, stat5.

IFNGR2/INFGR1 (complex: IFNGR1, IFNGR2) [receptor] up-regulates the activity of STAT1 [nuclear factor] by binding.
  Evidence (PMID 23898330; Homo sapiens): In the classical model of IFNgamma signaling, dimeric IFNgamma cross-links the IFNGR1 receptor subunit that results in allosteric changes in receptor cytoplasmic domain. This results in movement of JAK2 from receptor subunit IFNGR2 to IFNGR1. The JAKs autophosphorylate and then phosphorylate IFNGR1 cytoplasmic domain. This results in binding, phosphorylation, and dimer formation of STAT1_. The dimeric STAT1_ dissociates from receptor and undergoes nuclear translocation via an intrinsic NLS for specific gene activation

IFNAR (complex: IFNAR1, IFNAR2) [receptor] increases the expression of CCL7 [extracellular] (indirect).
  Evidence (PMID 32283152; Mus musculus): The rapid replication of SARS-CoV in BALB/c mice induces the delayed release of IFN-α/β, which is accompanied by the influx of many pathogenic inflammatory mononuclear macrophages. The accumulated mononuclear macrophages receive activating signals through the IFN-α/β receptors on their surface and produce more monocyte chemoattractants (such as CCL2, CCL7, and CCL12), resulting in the further accumulation of mononuclear macrophages.

IFNAR (complex) [receptor] increases the expression of CCL2 [extracellular] (indirect).
  Evidence (PMID 32283152; Mus musculus): The rapid replication of SARS-CoV in BALB/c mice induces the delayed release of IFN-α/β, which is accompanied by the influx of many pathogenic inflammatory mononuclear macrophages. The accumulated mononuclear macrophages receive activating signals through the IFN-α/β receptors on their surface and produce more monocyte chemoattractants (such as CCL2, CCL7, and CCL12), resulting in the further accumulation of mononuclear macrophages.

IFNAR (complex) [receptor] up-regulates Macrophage_activation (phenotype) (indirect).
  Evidence (PMID 32283152; Mus musculus): The rapid replication of SARS-CoV in BALB/c mice induces the delayed release of IFN-α/β, which is accompanied by the influx of many pathogenic inflammatory mononuclear macrophages. The accumulated mononuclear macrophages receive activating signals through the IFN-α/β receptors on their surface and produce more monocyte chemoattractants (such as CCL2, CCL7, and CCL12), resulting in the further accumulation of mononuclear macrophages.

IFNAR (complex) [receptor] up-regulates the activity of JAK1 by binding.
  Evidence (PMID 15120645; Homo sapiens): Despite signaling through distinct receptor complexes, type I IFNs and IFN-lambda activate similar signaling events and biological activities, consistent with their common ability to mediate an antiviral state in cells (Fig. 6). In both cases, receptor engagement leads via the activation of the Jak kinases Jak1 and Tyk2 to the activation of the IFN-stimulated gene factor 3 (ISGF3) transcription complex, composed of latent transcriptional factors of the Signal Transducers and Activators of Transcription (STAT) family, Stat1 and Stat2, and of the interferon regulatory factor (IRF) IRF9 (ISGF3g or p48).

EIF2AK2 (Interferon-induced, double-stranded RNA-activated protein kinase) up-regulates Immune_response (phenotype) (indirect).
  Evidence (PMID 27712625; Homo sapiens): The activated kinases then phosphorylate the signal transducers and transcription factors STAT1 and STAT2, which form a complex with IRF9 (ISGF3) that enters the nucleus to transactivate promoters of an antiviral gene expression program. Genes that are specifically upregulated by IFNs are collectively called ISGs (IFN-stimulated genes). The kinase PKR is an ISG product acting as a signaling PRR on one hand (see earlier), but its main function in antiviral defense is the inhibition of protein synthesis.PKR has a broad antiviral spectrum.

Macrophage_activation (phenotype) up-regulates the quantity of CCL2 [extracellular] (indirect).
  Evidence (PMID 32283152; Mus musculus): The rapid replication of SARS-CoV in BALB/c mice induces the delayed release of IFN-α/β, which is accompanied by the influx of many pathogenic inflammatory mononuclear macrophages. The accumulated mononuclear macrophages receive activating signals through the IFN-α/β receptors on their surface and produce more monocyte chemoattractants (such as CCL2, CCL7, and CCL12), resulting in the further accumulation of mononuclear macrophages.

Macrophage_activation (phenotype) up-regulates the quantity of IL18 [extracellular] (indirect).
  Evidence (PMID 10653850; Homo sapiens, macrophage): IL-18, originally described as IFN-γ-inducing factor, is secreted from activated macrophages and Kupffer cells (1–3). The major activity associated with this cytokine is induction of IFN-γ production from CD4+ Th1 cells, T cells, B cells and NK cells, especially in collaboration with IL-12. IL-12 and IL-18 acted in a synergistic manner for the development of T cells into IFN-γ-producing cells without their TCR engagement.

Macrophage_activation (phenotype) up-regulates the quantity of CCL7 [extracellular] (indirect).
  Evidence (PMID 32283152; Mus musculus): The rapid replication of SARS-CoV in BALB/c mice induces the delayed release of IFN-α/β, which is accompanied by the influx of many pathogenic inflammatory mononuclear macrophages. The accumulated mononuclear macrophages receive activating signals through the IFN-α/β receptors on their surface and produce more monocyte chemoattractants (such as CCL2, CCL7, and CCL12), resulting in the further accumulation of mononuclear macrophages.

Macrophage_activation (phenotype) up-regulates ARDS (phenotype) (indirect).
  Evidence (PMID 32446778; Homo sapiens): The presence of SARS-CoV-2 in the lung induces an uncontrolled generalized immune response. Several immune cells (like T-lymphocytes, macrophages and dendritic cells) sustain the impressive secretion of cytokines and chemokines ultimately leading to acute respiratory distress syndrome. These data clearly indicate that, in SARS-CoV in-fection, ARDS is the ultimate result of a cytokine storm.

STAT1 [nuclear factor] increases the expression of IRF7 [nuclear factor] by transcriptional regulation (indirect).
  Evidence (PMID 16628196; Homo sapiens, keratinocyte): The activation of STAT1 by IFNs not only induces chemokine production, but also results in the expression of IRF-7 and TLR3, thus amplifying the dsRNA-provoked reaction in a positive-feedback manner during viral infection.

IRF7 (Interferon regulatory factor 7) [nuclear factor] increases the expression of IFNA1 [extracellular] by transcriptional regulation (indirect).
  Evidence (PMID 16612387; Homo sapiens): Ikkalfa can also phosphorylate and activate interferon regulatory factor-7 (irf7), which is required for interferon-alfa (ifnalfa) production.

NfKb-p65/p50 (complex: NFKB1, RELA) [nuclear factor] increases the expression of CXCL8 [extracellular] by transcriptional regulation (indirect).
  Evidence (PMID 19185596; Homo sapiens): S protein is a ligand for human TLR2. S protein utilizes toll-like receptor 2(TLR 2) to increase IL-8 production.Our results show that SARS S protein in a soluble form increased IL-8 production through hTLR2 ligand interaction. we have provided evidence that S protein induces IL-8 in PBMC in vitro and in THP-1 cells. The ability of S protein to increase IL-8 mRNA was mediated by activation of NF-κB possibly via TLR2 ligand and could be inhibited by the NF-κB inhibitor TPCK. The ability to detect elevated NF-κB transcription factor activity in the nucleus in response to S protein suggests that this most likely occurs by the mechanism of induction. Moreover increased secretion of IL-8 and IL-6 cytokines indicated that levels of proinflammatory mediators could be enhanced by S protein interaction with monocyte macrophages and could stimulate NK, neutrophil and monocyte migration to the site of infection.

NfKb-p65/p50 (complex) [nuclear factor] increases the expression of TNF [extracellular] by transcriptional regulation (indirect).
  Evidence (PMID 20219869; Homo sapiens, skeletal muscle): Once in the nucleus, NF-kB can induce the transcription of iNOS, TNF-alpha, and IL-1, which may then promote further NF-kB activation, as well as elevate the expression of other inflammatory mediators such as CCL2 and IL-6.

NfKb-p65/p50 (complex) [nuclear factor] increases the expression of IL6 [extracellular] by transcriptional regulation (indirect).
  Evidence (PMID 20219869; Homo sapiens, skeletal muscle): Once in the nucleus, NF-kB can induce the transcription of iNOS, TNF-alpha, and IL-1, which may then promote further NF-kB activation, as well as elevate the expression of other inflammatory mediators such as CCL2 and IL-6.

NfKb-p65/p50 (complex) [nuclear factor] up-regulates the quantity of IL1B [extracellular] by transcriptional regulation.
  Evidence (PMID 8021507; Homo sapiens, U-937 cell): In these studies, we show that NF-kappa B induces transcription from the human pro-IL-1 beta (IL-1 beta) gene.

NfKb-p65/p50 (complex) [nuclear factor] up-regulates CCL2 [extracellular] by transcriptional regulation (indirect).
  Evidence (PMID 20086235; Homo sapiens, macrophage): Both NF-κBs bind to a conserved DNA motif (80) that is found in numerous IL-1–responsive genes, in particular the ones encoding IκBα (81), IL-6 (82), IL-8 (18, 83,84), monocyte chemoattractant protein 1 (MCP1) (28), and cyclooxygenase 2 (COX2)

NfKb-p65/p50 (complex) [nuclear factor] up-regulates Immune_response (phenotype) (indirect).
  Evidence (PMID 12692549; Homo sapiens): The transcription factors interferon regulatory factor 3 (IRF3) and NF-B are required for the expression of many genes involved in the innate immune response.

NfKb-p65/p50 (complex) [nuclear factor] up-regulates Inflammation (phenotype) (indirect).
  Evidence (PMID 20457564; Homo sapiens): The nuclear factor NF-kappaB pathway has long been considered a prototypical proinflammatory signaling pathway, largely based on the role of NF-kappaB in the expression of proinflammatory genes including cytokines, chemokines, and adhesion molecules.

AP1 (complex: FOS, JUN) [nuclear factor] up-regulates IL6 [extracellular] by transcriptional regulation (indirect).
  Evidence (PMID 20086235; Homo sapiens, macrophage): JNK phosphorylates proteins that are part of AP-1, in particular c-Jun and activating transcription factor 2 (ATF-2). With dominant-negative mutants, antisense RNA, inhibitors, and genetic ablation, it has been shown that JNK and c-Jun play a major role in IL-1–induced expression of genes encoding IL-6 and IL-8 and other IL-1–responsive genes

AP1 (complex) [nuclear factor] increases the expression of CXCL8 [extracellular] by transcriptional regulation (indirect).
  Evidence (PMID 32446778; Homo sapiens): The up-regulation of the CXCL8 gene expression, could be due to a direct effect of the virus at the cellular level. Indeed, intestinal and lung cells lines infected by SARS-CoV, promptly increase their secretion of CXCL8 [88]. This observation would fit with the notion that the expression of CXCL8 is dependent on the tran-scription factor Activator protein 1 (AP-1), which was shown to bestrongly up-regulated by SARS-CoV

AP1 (complex) [nuclear factor] up-regulates the activity of CCL2 [extracellular] by transcriptional regulation.
  Evidence (PMID 21561061; Homo sapiens): 3b Potentiates AP-1-Dependent MCP-1 Promoter Activity

AP1 (complex) [nuclear factor] up-regulates the activity of Immune_response (phenotype) (indirect).
  Evidence (PMID 21561061; Homo sapiens): AP-1 regulates transcription of many genes involved in viralpathogenesis, including pro-inflammatory and antiviral cytokineslike IL-6,33IL-8,34RANTES,35MCP-1,19interferons,9etc., thatare characteristic of an infection. SARS pathology is the result ofan exacerbated pro-inflammatory immune response by cytokinesin the lungs of patients and in infected animal models.

Immune_response (phenotype) up-regulates ARDS (phenotype) (indirect).
  Evidence (PMID 32446778; Homo sapiens): The presence of SARS-CoV-2 in the lung induces an uncontrolled generalized immune response. Several immune cells (like T-lymphocytes, macrophages and dendritic cells) sustain the impressive secretion of cytokines and chemokines ultimately leading to acute respiratory distress syndrome. These data clearly indicate that, in SARS-CoV in-fection, ARDS is the ultimate result of a cytokine storm.

IL6ST (Interleukin-6 receptor subunit beta) [receptor] up-regulates T_cell_activation (phenotype) [extracellular] (indirect).
  Evidence (PMID 32234467; Homo sapiens): Interleukin-6 (IL-6) is an important member of the cytokine network and plays a central role in acute inflammation. IL-6 binds to its receptor IL-6R to form a complex, and then binds to the membrane protein gp130 to initiate intracellular signal transduction. IL-6 is the terminal helper factor of cytotoxic T lymphocyte (CTL), which can induce CTL activity and make immature thymocytes develop into CTL. In addition, IL-6 is a pro-inflammatory regulator of T cells.

IL6ST [receptor] up-regulates JAK1 by binding.
  Evidence (PMID 24710148; Homo sapiens): The binding of lif to the lifr induces its heterodimerization with gp130. The formation of this complex results in the activation of the receptor-associated janus kinases (jaks), in the phosphorylation of receptor docking sites, and finally in the recruitment of src homology-2 (sh2) domain containing proteins such as stat3 (signal transducer and activator of transcription 3).

JAK1 (Tyrosine-protein kinase JAK1) up-regulates the activity of STAT1 [nuclear factor] by phosphorylation at Tyr701 (DGPKGTGyIKTELIS).
  Evidence (PMID 11823427; Homo sapiens, HeLa cell): The central event in cytokine_dependent transcriptional regulation is phosphorylation of STATs on a single tyrosine residue at their C_terminus (Darnell, 1997b). The reaction is catalyzed by cytokine receptor_associated tyrosine kinases of the Janus type (Jak) at the cell membrane and triggers the homo_ and heterodimerization of STAT molecules via reciprocal phosphotyrosine SH2 domain interactions

JAK1 up-regulates the activity of STAT3 by phosphorylation at Tyr705 (DPGSAAPyLKTKFIC).
  Evidence (PMID 19723038; Homo sapiens): The activation of stat-3 is regulated by phosphorylation of tyrosine 705 by receptor and nonreceptor protein tyrosine kinases. These include epidermal growth factor receptor (egfr) kinase, src, janus-activated kinases (jak), and extracellular signal-regulated kinase (erk).

ISGF3 complex (complex: STAT1, STAT2, IRF9) increases the expression of EIF2AK2 by transcriptional regulation (indirect).
  Evidence (PMID 27712625; Homo sapiens): The activated kinases then phosphorylate the signal transducers and transcription factors STAT1 and STAT2, which form a complex with IRF9 (ISGF3) that enters the nucleus to transactivate promoters of an antiviral gene expression program. Genes that are specifically upregulated by IFNs are collectively called ISGs (IFN-stimulated genes). The kinase PKR is an ISG product acting as a signaling PRR on one hand (see earlier), but its main function in antiviral defense is the inhibition of protein synthesis.PKR has a broad antiviral spectrum.

Inflammation (phenotype) up-regulates ARDS (phenotype) (indirect).
  Evidence (PMID 32446778; Homo sapiens): The presence of SARS-CoV-2 in the lung induces an uncontrolled generalized immune response. Several immune cells (like T-lymphocytes, macrophages and dendritic cells) sustain the impressive secretion of cytokines and chemokines ultimately leading to acute respiratory distress syndrome. These data clearly indicate that, in SARS-CoV in-fection, ARDS is the ultimate result of a cytokine storm.

STAT3 (Signal transducer and activator of transcription 3) up-regulates IL10 [extracellular] by transcriptional regulation (indirect).
  Evidence (PMID 28713870; Homo sapiens): These data argue that, in TH2 cells, STAT3 is required for T cell IL-10 production, which in turn reinforces its own expression

Genes: 3a, 3b, 6, CCL2, CCL7, CXCL10, CXCL8, EIF2AK2, FOS, IFNA1, IFNAR1, IFNAR2, IFNB1, IFNG, IFNGR1, IFNGR2, IL10, IL10RA, IL12A, IL18, IL1B, IL1R1, IL1RN, IL6, IL6R, IL6ST, IRF7, IRF9, JAK1, JUN, N, NFKB1, RELA, S, STAT1, STAT2, STAT3, TLR2, TNF, rep